Candidate Homo sapiens genes, from OCR of the figure and alias matching: PTS, PEX6, PEX1, PEX16, PEX26, PEX2, PEX10, PEX12, PEX14, PEX13, PEX19, MPV17, PXMP2, PXMP4

Caption: The gene indicated by the arrow is a key gene for peroxisome biosynthesis, and the WAE group and the control group are differentially expressed.
Paper: Effects of Chinese wolfberry and Astragalus extract on the antioxidant capacity of Tibetan pig liver. Zhuang Hao, et al. PLoS One. 2021;16(1):e0245749. PMC7840052, F7
Pathway figure: Chinese wolfberry and Astragalus extract on the antioxidant capacity of Tibetan pig liver
